HCST (Homo sapiens): relations recorded in Comparative Toxicogenomics Database
This database curates links between chemicals and genes. Its gene-to-gene pairs are inferred by rule, often only because both genes are linked to the same chemical, so the cited papers may not show a direct effect.

HCST is affected by Arsenic Trioxide [PMID 19128835]; CGP 52608 [PMID 28238834]; CH-223191 [PMID 28655636]; Delta(9)-tetrahydrocannabinol [PMID 32103029]; N(alpha)-methyl-L-tryptophan [PMID 31054353]; all-trans-retinoic acid [PMID 33167477]; benzo[a]pyrene [PMID 22228805, 35870112]; benzo[a]pyrene diol epoxide I [PMID 19150397]; bis(2-ethylhexyl) phthalate [PMID 28412506]; butanal [PMID 26079696]; cyclosporin A [PMID 21632981, 25562108]; diuron [PMID 35967413]; fenpyroximate [PMID 33512557]; genistein [PMID 18847459]; nickel atom [PMID 24768652, 25583101]; propanal [PMID 26079696]; pyrimidifen [PMID 33512557]; rotenone [PMID 33512557]; sunitinib [PMID 31533062].
HCST is in a complex with RORA.